Reaction: (3E)-phycoerythrobilin + H(+) + an [L-cysteine desulfurase] = Alpha-R-phycocyanin-V-PUB
Mass and charge balanced.
Compounds:
- (3E)-phycoerythrobilin (MNXM1100855; metacycM:CPD-17223), C33H36N4O6, charge -2, SMILES C=CC1=C(C)[C@@H](CC2=N/C(=C\C3=C(CCC(=O)[O-])C(C)=C(/C=C4\NC(=O)[C@H](C)\C4=C/C)N3)C(CCC(=O)[O-])=C2C)NC1=O
- H(+) (MNXM1; mnx:PROTON), H, charge 1, SMILES [H+]
- an [L-cysteine desulfurase] (MNXM6308; metacycM:L-Cysteine-Desulfurases), C3H5NOS*2, charge 0, SMILES [*]N[C@@H](CS)C([*])=O
- Alpha-R-phycocyanin-V-PUB (MNXM1101151; seedM:cpd37106), C36H42N5O7S*2, charge -1, SMILES [*][NH2+][C@@H](CSC(C)C1=C(C)C(=O)N[C@H]1CC1=C(C)C(CCC(=O)[O-])=C(/C=C2\N=C(C[C@H]3NC(=O)C(C=C)=C3C)C(C)=C2CCC(=O)[O-])N1)C([*])=O

The same reaction in each source database:
- ModelSEED: Alpha-R-phycocyanin-V-PUB = L-Cysteine-Desulfurases + (2R,3E)-phycoerythrobilin

Names: R-phycocyanin alpha-cysteine-84 phycourobilin lyase/isomerase
EC numbers: 4.4.1.33 (R-phycocyanin alpha-cysteine-84 phycourobilin lyase/isomerase)
Source identifiers: ModelSEED rxn40865
MetaNetX MNXR183714
